Causal activity model. Organism: Drosophila melanogaster.

1. mechanosensitive monoatomic cation channel activity, enabled by iav (part of cation channel complex) [PMID 34848538]
   occurs in: plasma membrane [PMID 34848538]; chordotonal neuron [PMID 34848538]
   part of: detection of mechanical stimulus involved in sensory perception of sound [PMID 34848538]

2. mechanosensitive monoatomic cation channel activity, enabled by nan (part of cation channel complex) [PMID 34848538]
   occurs in: plasma membrane [PMID 34848538]; chordotonal neuron [PMID 34848538]
   part of: detection of mechanical stimulus involved in sensory perception of sound [PMID 34848538]

Gene products: iav, nan

Model: Nanchung and Inactive define pore properties of the native auditory transduction channel in Drosophila. PMID:34848538. (D.mel)